CWC27: pathway-derived functional interactions
Reactome functional interaction network. Organism: Homo sapiens.

- CWC27 acts on [catalysis, same complex, shared input] CWC25, DHX38.
- CWC27 acts on [catalysis, shared input] CASC3, DHX35, GPATCH1, MAGOH, MAGOHB, NSRP1, PPIG, PPIL4, PPWD1, RBM8A, SYF2, UPF3B, WDR70, YJU2.
- CWC27 is acted on by [catalysis, same complex, shared input] ACIN1, ALYREF, BUD13, CDC40, CHERP, DDX23, DDX39B, DDX42, DDX46, DDX5, DHX15, DHX9, EFTUD2, FUS, GTF2F1, GTF2F2, HNRNPA1, HNRNPA2B1, HNRNPA3, HNRNPC, HNRNPD, HNRNPF, HNRNPH1, HNRNPH2, HNRNPK, HNRNPL, HNRNPM, HNRNPR, HNRNPU, MFAP1, MTREX, NCBP1, NCBP2, PCBP1, PCBP2, PHF5A, PNN, POLR2A, POLR2B, POLR2C, POLR2D, POLR2E, POLR2F, POLR2G, POLR2H, POLR2I, POLR2J, POLR2K, POLR2L, PQBP1, PRPF6, PRPF8, PTBP1, PUF60, RBM10, RBM17, RBMX, RBMX2, RNPS1, SAP18, SF3A1, SF3A2, SF3A3, SF3B1, SF3B2, SF3B3, SF3B4, SF3B5, SF3B6, SMNDC1, SNIP1, SNRNP200, SNRNP40, SNRPA1, SNRPB, SNRPB2, SNRPD1, SNRPD2, SNRPD3, SNRPE, SNRPF, SNRPG, SNRPN, SRRM1, SRRM2, SRRT, SRSF1, SRSF10, SRSF11, SRSF12, SRSF2, SRSF3, SRSF4, SRSF5, SRSF6, SRSF7, SRSF8, SRSF9, TRA2B, TXNL4A, U2AF1, U2AF1L4, U2AF2, U2SURP, WBP11, YBX1.
- CWC27 is acted on by [catalysis, shared input] IK, PRPF38A, SMU1, TCERG1, UBL5, WBP4, ZMAT2.
- CWC27 is functionally linked, without direction, to [same complex, shared input] AQR, BCAS2, BUD31, CCDC12, CDC5L, CRNKL1, CTNNBL1, CWC15, CWC22, DHX16, EIF4A3, GPKOW, HSPA8, ISY1, PLRG1, PPIE, PPIL1, PPIL2, PPIL3, PRCC, PRPF19, RBM22, RNF113A, SNW1, XAB2, ZNF830.
- CWC27 is functionally linked, without direction, to [same complex] CCAR1, CD2BP2, CLP1, CPSF1, CPSF2, CPSF3, CPSF4, CPSF6, CPSF7, CSTF1, CSTF2, CSTF2T, CSTF3, DNAJC8, ELAVL1, ELAVL2, FIP1L1, HNRNPA0, HNRNPUL1, NUDT21, PABPN1, PAPOLA, PCF11, RBM5, SUGP1, SYMPK, WDR33.